Proposed anti-inflammatory mechanism of chlorogenic acid (CHA) and caffeic acid (CA) in human intestinal epithelial cells
Catechol Groups Enable Reactive Oxygen Species Scavenging-Mediated Suppression of PKD-NFkappaB-IL-8 Signaling Pathway by Chlorogenic and Caffeic Acids in Human Intestinal Cells. Hee Soon Shin, et al. Nutrients. 2017 Feb;9(2):165. PMC5331596, F6

Automatic matches of the figure's words to Homo sapiens gene names (unchecked): CXCL8, PRKD1, CHUK, IKBKB, IKBKG, IKBKE, TBK1, NFKB1, RELA, RELB, REL, NFKB2, CD40, ARHGEF7, ASCC1, H3P40, SYT1, GORASP1, WNK1, EBP, GLB1, SH3D19, FOS, FOSB, JUN, JUNB, JUND
